Deacylation: reactions of human microbiome metabolites

Source: MiMeDB, the Microbial Metabolites Database

Reactions (main precursor => main product):
CL(16:1(9Z)/15:0cyclo/19:0cycv8c/15:0cyclo) => 2-MLCL(16:1(9Z)/15:0cyclo/19:0cycv8c/0:0); enzyme: Cardiolipin-specific deacylase 1, mitochondrial; found in 2 microbes, among them Saccharomyces cerevisiae, Schizosaccharomyces pombe; source RHEA
CL(16:1(9Z)/15:0cyclo/19:0cycv8c/16:1(9Z)) => 2-MLCL(16:1(9Z)/15:0cyclo/19:0cycv8c/0:0); enzyme: Cardiolipin-specific deacylase 1, mitochondrial; found in 2 microbes, among them Saccharomyces cerevisiae, Schizosaccharomyces pombe; source RHEA
CL(16:1(9Z)/15:0cyclo/19:0cycv8c/19:0cycv8c) => 2-MLCL(16:1(9Z)/15:0cyclo/19:0cycv8c/0:0); enzyme: Cardiolipin-specific deacylase 1, mitochondrial; found in 2 microbes, among them Saccharomyces cerevisiae, Schizosaccharomyces pombe; source RHEA
CL(16:1(9Z)/16:0/14:0/14:0) => 2-MLCL(16:1(9Z)/0:0/14:0/14:0); enzyme: Cardiolipin-specific deacylase 1, mitochondrial; found in 2 microbes, among them Saccharomyces cerevisiae, Schizosaccharomyces pombe; source RHEA
CL(16:1(9Z)/16:0/14:0/16:0) => 2-MLCL(16:1(9Z)/0:0/14:0/14:0); enzyme: Cardiolipin-specific deacylase 1, mitochondrial; found in 2 microbes, among them Saccharomyces cerevisiae, Schizosaccharomyces pombe; source RHEA
CL(16:1(9Z)/16:0/14:0/16:1(9Z)) => 2-MLCL(16:1(9Z)/0:0/14:0/14:0); enzyme: Cardiolipin-specific deacylase 1, mitochondrial; found in 2 microbes, among them Saccharomyces cerevisiae, Schizosaccharomyces pombe; source RHEA
CL(16:1(9Z)/16:0/16:0/14:0) => 2-MLCL(16:1(9Z)/0:0/16:0/14:0); enzyme: Cardiolipin-specific deacylase 1, mitochondrial; found in 2 microbes, among them Saccharomyces cerevisiae, Schizosaccharomyces pombe; source RHEA
CL(16:1(9Z)/16:0/16:0/17:0cycw7c) => 2-MLCL(16:1(9Z)/16:0/16:0/0:0); enzyme: Cardiolipin-specific deacylase 1, mitochondrial; found in 2 microbes, among them Saccharomyces cerevisiae, Schizosaccharomyces pombe; source RHEA
CL(16:1(9Z)/16:0/16:0/18:1(9Z)) => 2-MLCL(16:1(9Z)/0:0/16:0/18:1(9Z)); enzyme: Cardiolipin-specific deacylase 1, mitochondrial; found in 2 microbes, among them Saccharomyces cerevisiae, Schizosaccharomyces pombe; source RHEA
CL(16:1(9Z)/16:0/16:0/19:0cycv8c) => 2-MLCL(16:1(9Z)/16:0/16:0/0:0); enzyme: Cardiolipin-specific deacylase 1, mitochondrial; found in 2 microbes, among them Saccharomyces cerevisiae, Schizosaccharomyces pombe; source RHEA
CL(16:1(9Z)/16:0/16:1(9Z)/14:0) => 2-MLCL(16:1(9Z)/0:0/16:1(9Z)/14:0); enzyme: Cardiolipin-specific deacylase 1, mitochondrial; found in 2 microbes, among them Saccharomyces cerevisiae, Schizosaccharomyces pombe; source RHEA
CL(16:1(9Z)/16:0/16:1(9Z)/16:0) => 2-MLCL(16:1(9Z)/0:0/16:1(9Z)/16:0); enzyme: Cardiolipin-specific deacylase 1, mitochondrial; found in 2 microbes, among them Saccharomyces cerevisiae, Schizosaccharomyces pombe; source RHEA
CL(16:1(9Z)/16:0/16:1(9Z)/16:1(9Z)) => 2-MLCL(16:1(9Z)/0:0/16:1(9Z)/16:1(9Z)); enzyme: Cardiolipin-specific deacylase 1, mitochondrial; found in 2 microbes, among them Saccharomyces cerevisiae, Schizosaccharomyces pombe; source RHEA
CL(16:1(9Z)/16:0/16:1(9Z)/17:0cycw7c) => 2-MLCL(16:1(9Z)/16:0/16:1(9Z)/0:0); enzyme: Cardiolipin-specific deacylase 1, mitochondrial; found in 2 microbes, among them Saccharomyces cerevisiae, Schizosaccharomyces pombe; source RHEA
CL(16:1(9Z)/16:0/16:1(9Z)/18:1(9Z)) => 2-MLCL(16:1(9Z)/0:0/16:1(9Z)/18:1(9Z)); enzyme: Cardiolipin-specific deacylase 1, mitochondrial; found in 2 microbes, among them Saccharomyces cerevisiae, Schizosaccharomyces pombe; source RHEA
CL(16:1(9Z)/16:0/16:1(9Z)/19:0cycv8c) => 2-MLCL(16:1(9Z)/16:0/16:1(9Z)/0:0); enzyme: Cardiolipin-specific deacylase 1, mitochondrial; found in 2 microbes, among them Saccharomyces cerevisiae, Schizosaccharomyces pombe; source RHEA
CL(16:1(9Z)/16:0/17:0cycw7c/16:0) => 2-MLCL(16:1(9Z)/16:0/17:0cycw7c/0:0); enzyme: Cardiolipin-specific deacylase 1, mitochondrial; found in 2 microbes, among them Saccharomyces cerevisiae, Schizosaccharomyces pombe; source RHEA
CL(16:1(9Z)/16:0/17:0cycw7c/16:1(9Z)) => 2-MLCL(16:1(9Z)/16:0/17:0cycw7c/0:0); enzyme: Cardiolipin-specific deacylase 1, mitochondrial; found in 2 microbes, among them Saccharomyces cerevisiae, Schizosaccharomyces pombe; source RHEA
CL(16:1(9Z)/16:0/17:0cycw7c/17:0cycw7c) => 2-MLCL(16:1(9Z)/16:0/17:0cycw7c/0:0); enzyme: Cardiolipin-specific deacylase 1, mitochondrial; found in 2 microbes, among them Saccharomyces cerevisiae, Schizosaccharomyces pombe; source RHEA
CL(16:1(9Z)/16:0/18:1(9Z)/16:0) => 2-MLCL(16:1(9Z)/0:0/18:1(9Z)/16:0); enzyme: Cardiolipin-specific deacylase 1, mitochondrial; found in 2 microbes, among them Saccharomyces cerevisiae, Schizosaccharomyces pombe; source RHEA
CL(16:1(9Z)/16:0/18:1(9Z)/16:1(9Z)) => 2-MLCL(16:1(9Z)/0:0/18:1(9Z)/16:1(9Z)); enzyme: Cardiolipin-specific deacylase 1, mitochondrial; found in 2 microbes, among them Saccharomyces cerevisiae, Schizosaccharomyces pombe; source RHEA
CL(16:1(9Z)/16:0/18:1(9Z)/18:1(9Z)) => 2-MLCL(16:1(9Z)/0:0/18:1(9Z)/18:1(9Z)); enzyme: Cardiolipin-specific deacylase 1, mitochondrial; found in 2 microbes, among them Saccharomyces cerevisiae, Schizosaccharomyces pombe; source RHEA
CL(16:1(9Z)/16:0/19:0cycv8c/16:0) => 2-MLCL(16:1(9Z)/16:0/19:0cycv8c/0:0); enzyme: Cardiolipin-specific deacylase 1, mitochondrial; found in 2 microbes, among them Saccharomyces cerevisiae, Schizosaccharomyces pombe; source RHEA
CL(16:1(9Z)/16:0/19:0cycv8c/16:1(9Z)) => 2-MLCL(16:1(9Z)/16:0/19:0cycv8c/0:0); enzyme: Cardiolipin-specific deacylase 1, mitochondrial; found in 2 microbes, among them Saccharomyces cerevisiae, Schizosaccharomyces pombe; source RHEA
CL(16:1(9Z)/16:0/19:0cycv8c/19:0cycv8c) => 2-MLCL(16:1(9Z)/16:0/19:0cycv8c/0:0); enzyme: Cardiolipin-specific deacylase 1, mitochondrial; found in 2 microbes, among them Saccharomyces cerevisiae, Schizosaccharomyces pombe; source RHEA
CL(16:1(9Z)/16:1(11Z)/16:1(11Z)/16:1(11Z)) => 2-MLCL(16:1(9Z)/0:0/16:1(11Z)/16:1(11Z)); enzyme: Cardiolipin-specific deacylase 1, mitochondrial; found in 2 microbes, among them Saccharomyces cerevisiae, Schizosaccharomyces pombe; source RHEA
CL(16:1(9Z)/16:1(11Z)/16:1(11Z)/16:1(9Z)) => 2-MLCL(16:1(9Z)/0:0/16:1(11Z)/16:1(9Z)); enzyme: Cardiolipin-specific deacylase 1, mitochondrial; found in 2 microbes, among them Saccharomyces cerevisiae, Schizosaccharomyces pombe; source RHEA
CL(16:1(9Z)/16:1(11Z)/16:1(11Z)/18:0) => 2-MLCL(16:1(9Z)/0:0/16:1(11Z)/18:0); enzyme: Cardiolipin-specific deacylase 1, mitochondrial; found in 2 microbes, among them Saccharomyces cerevisiae, Schizosaccharomyces pombe; source RHEA
CL(16:1(9Z)/16:1(11Z)/16:1(11Z)/18:1(11Z)) => 2-MLCL(16:1(9Z)/0:0/16:1(11Z)/18:1(11Z)); enzyme: Cardiolipin-specific deacylase 1, mitochondrial; found in 2 microbes, among them Saccharomyces cerevisiae, Schizosaccharomyces pombe; source RHEA
CL(16:1(9Z)/16:1(11Z)/16:1(11Z)/18:1(9Z)) => 2-MLCL(16:1(9Z)/0:0/16:1(11Z)/18:1(9Z)); enzyme: Cardiolipin-specific deacylase 1, mitochondrial; found in 2 microbes, among them Saccharomyces cerevisiae, Schizosaccharomyces pombe; source RHEA
CL(16:1(9Z)/16:1(11Z)/16:1(11Z)/20:0) => 2-MLCL(16:1(9Z)/0:0/16:1(11Z)/20:0); enzyme: Cardiolipin-specific deacylase 1, mitochondrial; found in 2 microbes, among them Saccharomyces cerevisiae, Schizosaccharomyces pombe; source RHEA
CL(16:1(9Z)/16:1(11Z)/16:1(11Z)/20:1(11Z)) => 2-MLCL(16:1(9Z)/0:0/16:1(11Z)/20:1(11Z)); enzyme: Cardiolipin-specific deacylase 1, mitochondrial; found in 2 microbes, among them Saccharomyces cerevisiae, Schizosaccharomyces pombe; source RHEA
CL(16:1(9Z)/16:1(11Z)/16:1(11Z)/20:1(13Z)) => 2-MLCL(16:1(9Z)/0:0/16:1(11Z)/20:1(13Z)); enzyme: Cardiolipin-specific deacylase 1, mitochondrial; found in 2 microbes, among them Saccharomyces cerevisiae, Schizosaccharomyces pombe; source RHEA
CL(16:1(9Z)/16:1(11Z)/16:1(11Z)/22:0) => 2-MLCL(16:1(9Z)/0:0/16:1(11Z)/22:0); enzyme: Cardiolipin-specific deacylase 1, mitochondrial; found in 2 microbes, among them Saccharomyces cerevisiae, Schizosaccharomyces pombe; source RHEA
CL(16:1(9Z)/16:1(11Z)/16:1(11Z)/22:1(11Z)) => 2-MLCL(16:1(9Z)/0:0/16:1(11Z)/22:1(11Z)); enzyme: Cardiolipin-specific deacylase 1, mitochondrial; found in 2 microbes, among them Saccharomyces cerevisiae, Schizosaccharomyces pombe; source RHEA
CL(16:1(9Z)/16:1(11Z)/16:1(11Z)/22:1(9Z)) => 2-MLCL(16:1(9Z)/0:0/16:1(11Z)/22:1(9Z)); enzyme: Cardiolipin-specific deacylase 1, mitochondrial; found in 2 microbes, among them Saccharomyces cerevisiae, Schizosaccharomyces pombe; source RHEA
CL(16:1(9Z)/16:1(11Z)/16:1(11Z)/24:0) => 2-MLCL(16:1(9Z)/0:0/16:1(11Z)/24:0); enzyme: Cardiolipin-specific deacylase 1, mitochondrial; found in 2 microbes, among them Saccharomyces cerevisiae, Schizosaccharomyces pombe; source RHEA
CL(16:1(9Z)/16:1(11Z)/16:1(11Z)/24:1(11Z)) => 2-MLCL(16:1(9Z)/0:0/16:1(11Z)/24:1(11Z)); enzyme: Cardiolipin-specific deacylase 1, mitochondrial; found in 2 microbes, among them Saccharomyces cerevisiae, Schizosaccharomyces pombe; source RHEA
CL(16:1(9Z)/16:1(11Z)/16:1(11Z)/24:1(9Z)) => 2-MLCL(16:1(9Z)/0:0/16:1(11Z)/24:1(9Z)); enzyme: Cardiolipin-specific deacylase 1, mitochondrial; found in 2 microbes, among them Saccharomyces cerevisiae, Schizosaccharomyces pombe; source RHEA
CL(16:1(9Z)/16:1(11Z)/16:1(9Z)/16:1(11Z)) => 2-MLCL(16:1(9Z)/0:0/16:1(9Z)/16:1(11Z)); enzyme: Cardiolipin-specific deacylase 1, mitochondrial; found in 2 microbes, among them Saccharomyces cerevisiae, Schizosaccharomyces pombe; source RHEA
CL(16:1(9Z)/16:1(11Z)/16:1(9Z)/16:1(9Z)) => 2-MLCL(16:1(9Z)/0:0/16:1(9Z)/16:1(9Z)); enzyme: Cardiolipin-specific deacylase 1, mitochondrial; found in 2 microbes, among them Saccharomyces cerevisiae, Schizosaccharomyces pombe; source RHEA
CL(16:1(9Z)/16:1(11Z)/16:1(9Z)/18:0) => 2-MLCL(16:1(9Z)/18:0/16:1(9Z)/0:0); enzyme: Cardiolipin-specific deacylase 1, mitochondrial; found in 2 microbes, among them Saccharomyces cerevisiae, Schizosaccharomyces pombe; source RHEA
CL(16:1(9Z)/16:1(11Z)/16:1(9Z)/18:1(11Z)) => 2-MLCL(16:1(9Z)/18:1(11Z)/16:1(9Z)/0:0); enzyme: Cardiolipin-specific deacylase 1, mitochondrial; found in 2 microbes, among them Saccharomyces cerevisiae, Schizosaccharomyces pombe; source RHEA
CL(16:1(9Z)/16:1(11Z)/16:1(9Z)/18:1(9Z)) => 2-MLCL(16:1(9Z)/0:0/16:1(9Z)/18:1(9Z)); enzyme: Cardiolipin-specific deacylase 1, mitochondrial; found in 2 microbes; source RHEA
CL(16:1(9Z)/16:1(11Z)/16:1(9Z)/20:0) => 2-MLCL(16:1(9Z)/0:0/16:1(9Z)/20:0); enzyme: Cardiolipin-specific deacylase 1, mitochondrial; found in 2 microbes, among them Saccharomyces cerevisiae, Schizosaccharomyces pombe; source RHEA
CL(16:1(9Z)/16:1(11Z)/16:1(9Z)/20:1(11Z)) => 2-MLCL(16:1(9Z)/0:0/16:1(9Z)/20:1(11Z)); enzyme: Cardiolipin-specific deacylase 1, mitochondrial; found in 2 microbes, among them Saccharomyces cerevisiae, Schizosaccharomyces pombe; source RHEA
CL(16:1(9Z)/16:1(11Z)/16:1(9Z)/20:1(13Z)) => 2-MLCL(16:1(9Z)/0:0/16:1(9Z)/20:1(13Z)); enzyme: Cardiolipin-specific deacylase 1, mitochondrial; found in 2 microbes, among them Saccharomyces cerevisiae, Schizosaccharomyces pombe; source RHEA
CL(16:1(9Z)/16:1(11Z)/16:1(9Z)/22:0) => 2-MLCL(16:1(9Z)/0:0/16:1(9Z)/22:0); enzyme: Cardiolipin-specific deacylase 1, mitochondrial; found in 2 microbes, among them Saccharomyces cerevisiae, Schizosaccharomyces pombe; source RHEA
CL(16:1(9Z)/16:1(11Z)/16:1(9Z)/22:1(11Z)) => 2-MLCL(16:1(9Z)/0:0/16:1(9Z)/22:1(11Z)); enzyme: Cardiolipin-specific deacylase 1, mitochondrial; found in 2 microbes, among them Saccharomyces cerevisiae, Schizosaccharomyces pombe; source RHEA
CL(16:1(9Z)/16:1(11Z)/16:1(9Z)/22:1(9Z)) => 2-MLCL(16:1(9Z)/0:0/16:1(9Z)/22:1(9Z)); enzyme: Cardiolipin-specific deacylase 1, mitochondrial; found in 2 microbes, among them Saccharomyces cerevisiae, Schizosaccharomyces pombe; source RHEA
CL(16:1(9Z)/16:1(11Z)/16:1(9Z)/24:0) => 2-MLCL(16:1(9Z)/0:0/16:1(9Z)/24:0); enzyme: Cardiolipin-specific deacylase 1, mitochondrial; found in 2 microbes, among them Saccharomyces cerevisiae, Schizosaccharomyces pombe; source RHEA
CL(16:1(9Z)/16:1(11Z)/16:1(9Z)/24:1(11Z)) => 2-MLCL(16:1(9Z)/0:0/16:1(9Z)/24:1(11Z)); enzyme: Cardiolipin-specific deacylase 1, mitochondrial; found in 2 microbes, among them Saccharomyces cerevisiae, Schizosaccharomyces pombe; source RHEA
CL(16:1(9Z)/16:1(11Z)/16:1(9Z)/24:1(9Z)) => 2-MLCL(16:1(9Z)/0:0/16:1(9Z)/24:1(9Z)); enzyme: Cardiolipin-specific deacylase 1, mitochondrial; found in 2 microbes, among them Saccharomyces cerevisiae, Schizosaccharomyces pombe; source RHEA
CL(16:1(9Z)/16:1(11Z)/18:0/18:1(11Z)) => 2-MLCL(16:1(9Z)/0:0/18:0/18:1(11Z)); enzyme: Cardiolipin-specific deacylase 1, mitochondrial; found in 2 microbes, among them Saccharomyces cerevisiae, Schizosaccharomyces pombe; source RHEA
CL(16:1(9Z)/16:1(11Z)/18:0/18:1(9Z)) => 2-MLCL(16:1(9Z)/0:0/18:0/18:1(9Z)); enzyme: Cardiolipin-specific deacylase 1, mitochondrial; found in 2 microbes, among them Saccharomyces cerevisiae, Schizosaccharomyces pombe; source RHEA
CL(16:1(9Z)/16:1(11Z)/18:0/20:0) => 2-MLCL(16:1(9Z)/0:0/18:0/20:0); enzyme: Cardiolipin-specific deacylase 1, mitochondrial; found in 2 microbes, among them Saccharomyces cerevisiae, Schizosaccharomyces pombe; source RHEA
CL(16:1(9Z)/16:1(11Z)/18:0/20:1(11Z)) => 2-MLCL(16:1(9Z)/0:0/18:0/20:1(11Z)); enzyme: Cardiolipin-specific deacylase 1, mitochondrial; found in 2 microbes, among them Saccharomyces cerevisiae, Schizosaccharomyces pombe; source RHEA
CL(16:1(9Z)/16:1(11Z)/18:0/20:1(13Z)) => 2-MLCL(16:1(9Z)/0:0/18:0/20:1(13Z)); enzyme: Cardiolipin-specific deacylase 1, mitochondrial; found in 2 microbes, among them Saccharomyces cerevisiae, Schizosaccharomyces pombe; source RHEA
CL(16:1(9Z)/16:1(11Z)/18:0/22:0) => 2-MLCL(16:1(9Z)/0:0/18:0/22:0); enzyme: Cardiolipin-specific deacylase 1, mitochondrial; found in 2 microbes, among them Saccharomyces cerevisiae, Schizosaccharomyces pombe; source RHEA
CL(16:1(9Z)/16:1(11Z)/18:0/22:1(11Z)) => 2-MLCL(16:1(9Z)/0:0/18:0/22:1(11Z)); enzyme: Cardiolipin-specific deacylase 1, mitochondrial; found in 2 microbes, among them Saccharomyces cerevisiae, Schizosaccharomyces pombe; source RHEA
CL(16:1(9Z)/16:1(11Z)/18:0/22:1(9Z)) => 2-MLCL(16:1(9Z)/0:0/18:0/22:1(9Z)); enzyme: Cardiolipin-specific deacylase 1, mitochondrial; found in 2 microbes, among them Saccharomyces cerevisiae, Schizosaccharomyces pombe; source RHEA
CL(16:1(9Z)/16:1(11Z)/18:1(11Z)/20:0) => 2-MLCL(16:1(9Z)/0:0/18:1(11Z)/20:0); enzyme: Cardiolipin-specific deacylase 1, mitochondrial; found in 2 microbes, among them Saccharomyces cerevisiae, Schizosaccharomyces pombe; source RHEA
CL(16:1(9Z)/16:1(11Z)/18:1(9Z)/22:0) => 2-MLCL(16:1(9Z)/0:0/18:1(9Z)/22:0); enzyme: Cardiolipin-specific deacylase 1, mitochondrial; found in 2 microbes, among them Saccharomyces cerevisiae, Schizosaccharomyces pombe; source RHEA
CL(16:1(9Z)/16:1(11Z)/18:1(9Z)/22:1(11Z)) => 2-MLCL(16:1(9Z)/0:0/18:1(9Z)/22:1(11Z)); enzyme: Cardiolipin-specific deacylase 1, mitochondrial; found in 2 microbes, among them Saccharomyces cerevisiae, Schizosaccharomyces pombe; source RHEA
CL(16:1(9Z)/16:1(11Z)/18:1(9Z)/22:1(9Z)) => 2-MLCL(16:1(9Z)/0:0/18:1(9Z)/22:1(9Z)); enzyme: Cardiolipin-specific deacylase 1, mitochondrial; found in 2 microbes, among them Saccharomyces cerevisiae, Schizosaccharomyces pombe; source RHEA
CL(16:1(9Z)/16:1(11Z)/20:0/20:1(11Z)) => 2-MLCL(16:1(9Z)/0:0/20:0/20:1(11Z)); enzyme: Cardiolipin-specific deacylase 1, mitochondrial; found in 2 microbes, among them Saccharomyces cerevisiae, Schizosaccharomyces pombe; source RHEA
CL(16:1(9Z)/16:1(11Z)/20:0/20:1(13Z)) => 2-MLCL(16:1(9Z)/0:0/20:0/20:1(13Z)); enzyme: Cardiolipin-specific deacylase 1, mitochondrial; found in 2 microbes, among them Saccharomyces cerevisiae, Schizosaccharomyces pombe; source RHEA
CL(16:1(9Z)/16:1(9Z)/14:0/14:0) => 2-MLCL(16:1(9Z)/16:1(9Z)/14:0/0:0); enzyme: Cardiolipin-specific deacylase 1, mitochondrial; found in 2 microbes, among them Saccharomyces cerevisiae, Schizosaccharomyces pombe; source RHEA
CL(16:1(9Z)/16:1(9Z)/14:0/15:0cyclo) => 2-MLCL(16:1(9Z)/16:1(9Z)/14:0/0:0); enzyme: Cardiolipin-specific deacylase 1, mitochondrial; found in 2 microbes, among them Saccharomyces cerevisiae, Schizosaccharomyces pombe; source RHEA
CL(16:1(9Z)/16:1(9Z)/14:0/16:0) => 2-MLCL(16:1(9Z)/16:1(9Z)/14:0/0:0); enzyme: Cardiolipin-specific deacylase 1, mitochondrial; found in 2 microbes, among them Saccharomyces cerevisiae, Schizosaccharomyces pombe; source RHEA
CL(16:1(9Z)/16:1(9Z)/14:0/16:1(9Z)) => 2-MLCL(16:1(9Z)/16:1(9Z)/14:0/0:0); enzyme: Cardiolipin-specific deacylase 1, mitochondrial; found in 2 microbes, among them Saccharomyces cerevisiae, Schizosaccharomyces pombe; source RHEA
CL(16:1(9Z)/16:1(9Z)/14:0/17:0cycw7c) => 2-MLCL(16:1(9Z)/16:1(9Z)/14:0/0:0); enzyme: Cardiolipin-specific deacylase 1, mitochondrial; found in 2 microbes, among them Saccharomyces cerevisiae, Schizosaccharomyces pombe; source RHEA
CL(16:1(9Z)/16:1(9Z)/14:0/18:1(9Z)) => 2-MLCL(16:1(9Z)/0:0/14:0/18:1(9Z)); enzyme: Cardiolipin-specific deacylase 1, mitochondrial; found in 2 microbes, among them Saccharomyces cerevisiae, Schizosaccharomyces pombe; source RHEA
CL(16:1(9Z)/16:1(9Z)/14:0/19:0cycv8c) => 2-MLCL(16:1(9Z)/16:1(9Z)/14:0/0:0); enzyme: Cardiolipin-specific deacylase 1, mitochondrial; found in 2 microbes, among them Saccharomyces cerevisiae, Schizosaccharomyces pombe; source RHEA
CL(16:1(9Z)/16:1(9Z)/16:1(11Z)/16:1(11Z)) => 2-MLCL(16:1(9Z)/0:0/16:1(11Z)/16:1(11Z)); enzyme: Cardiolipin-specific deacylase 1, mitochondrial; found in 2 microbes, among them Saccharomyces cerevisiae, Schizosaccharomyces pombe; source RHEA
CL(16:1(9Z)/16:1(9Z)/16:1(11Z)/16:1(9Z)) => 2-MLCL(16:1(9Z)/0:0/16:1(11Z)/16:1(9Z)); enzyme: Cardiolipin-specific deacylase 1, mitochondrial; found in 2 microbes, among them Saccharomyces cerevisiae, Schizosaccharomyces pombe; source RHEA
CL(16:1(9Z)/16:1(9Z)/16:1(11Z)/18:0) => 2-MLCL(16:1(9Z)/0:0/16:1(11Z)/18:0); enzyme: Cardiolipin-specific deacylase 1, mitochondrial; found in 2 microbes, among them Saccharomyces cerevisiae, Schizosaccharomyces pombe; source RHEA
CL(16:1(9Z)/16:1(9Z)/16:1(11Z)/18:1(11Z)) => 2-MLCL(16:1(9Z)/0:0/16:1(11Z)/18:1(11Z)); enzyme: Cardiolipin-specific deacylase 1, mitochondrial; found in 2 microbes, among them Saccharomyces cerevisiae, Schizosaccharomyces pombe; source RHEA
CL(16:1(9Z)/16:1(9Z)/16:1(11Z)/18:1(9Z)) => 2-MLCL(16:1(9Z)/0:0/16:1(11Z)/18:1(9Z)); enzyme: Cardiolipin-specific deacylase 1, mitochondrial; found in 2 microbes, among them Saccharomyces cerevisiae, Schizosaccharomyces pombe; source RHEA
CL(16:1(9Z)/16:1(9Z)/16:1(11Z)/20:0) => 2-MLCL(16:1(9Z)/0:0/16:1(11Z)/20:0); enzyme: Cardiolipin-specific deacylase 1, mitochondrial; found in 2 microbes, among them Saccharomyces cerevisiae, Schizosaccharomyces pombe; source RHEA